Kinetic measurements of one enzymatic reaction
Rattus norvegicus: lactoylglutathione lyase (EC 4.4.1.5), Glo1 (Q6P7Q4). Source: Purification and kinetic study of glyoxalase-I from rat liver, erythrocytes, brain and kidney (PMID 953039).
  - forward direction; tissue liver; rate law Michaelis-Menten; pH 7, 25 °C; Vmax 0.01802 mol s^-1 g^-1, concentration(4-Bromophenylglyoxal) 0 to 0.003 M, concentration(Reduced glutathione) 0.003 M, Km(4-Bromophenylglyoxal) 2e-05 M
  - forward direction; tissue erythrocyte; rate law Michaelis-Menten; pH 7, 25 °C; Km(4-Bromophenylglyoxal) 2e-05 M, concentration(4-Bromophenylglyoxal) 0 to 0.003 M, Vmax 0.04428 mol s^-1 g^-1, concentration(Reduced glutathione) 0.003 M

Reaction: Reduced glutathione + 4-Bromophenylglyoxal <-> 4-Bromo-S-mandelylglutathione (SABIO-RK)